SynGO synapse annotation of Rims2
GO-CAM causal activity model. Organism: Mus musculus.
Rationale: RIM1/RIM2 knockout neurons display a reduction in action potential-induced presynaptic calcium influx (Figure 5). RIM1 acts by regulating the presynaptic localization of voltage-gated calcium channels (Figure 8), mediated by its PDZ domain (Figure 7). Due to their high homology, RIM1 and RIM2 are assumed to be redundant for this process. 23/01/2017 Pim - effect on Ca influx show in Fig.5 - effect on VGCC localization shown in Fig.8 - effect on synaptic transmission shown in Fig.3 10/2/2017 Pim: Note: in Fig.8 the IMP of RIM1/RIM2 KO is rescued with overexpression of RIM1; the IMP is really at the level of both RIM1 and RIM2, the RIM1-rescue is merely a control that demostrated specificty of the observed effect.. Experimental description: We cultured neurons from newborn conditional double KO mice and infected these neurons with lentiviruses expressing EGFP-tagged active or inactive cre-recombinases.

Annotated activities:
1. activity of Rims2 [cell-based assay, confocal microscopy, knockout, patch-clamp recording: PMID 21241895]
   part of: regulation of calcium-dependent activation of synaptic vesicle fusion (occurs in hippocampal formation) [PMID 21241895]

Gene products: Rims2